Lin28a: innate immunity interactions
Curated in InnateDB. Organism: Mus musculus.

Sox2 interacts with Lin28a (physical association; Lin28a dna). chromatin immunoprecipitation assay, squamous epithelial cell, squamous cell carcinoma cell, PMID 24909994